Caption: Working model for the role of SR1 in regulating the dark submergence response by modulating the stability of WRKY33. Under normoxia, SR1 is constitutively expressed and SR1 is stable. WRKY33 undergoes partial degradation by SR1 to maintain dynamic equilibrium; WRKY33 can bind to the RAP2.2 promoter to maintain its constitutive expression. RAP2.2 and other members of the ERF-VII family are normally localized to the plasma membrane where they interact with the membrane-associated ACBP1 and ACBP2. Upon exposure to hypoxia induced by dark submergence, ERF-VII proteins dissociate from the membrane and are translocated into the nucleus to activate the expression of hypoxia-response genes. WRKY33 is simultaneously phosphorylated, possibly by MPK3/MPK6 (MPK3/6), and translocated into the nucleus to strongly activate RAP2.2 expression. In addition, SR1 is repressed and SR1 protein is degraded by an unknown mechanism, ensuring the stabilization of WRKY33-P. After dark submergence is replaced by reoxygenation, ERF-VII proteins are degraded via the N-degron pathway while WRKY33-P is simultaneously degraded by the rapidly accumulated SR1.
Paper: The ubiquitin E3 ligase SR1 modulates the submergence response by degrading phosphorylated WRKY33 in Arabidopsis. Bao Liu, et al. Plant Cell. 2021 May;33(5):1771-1789. PMC8254483, F9
Pathway figure: Ubiquitin E3 ligase SR1 modulates the submergence response by degrading phosphorylated WRKY33 in Arabidopsis
